COS4 (SGD:S000001832)
GO-CAM causal activity model. Organism: Saccharomyces cerevisiae S288C.

Annotated activities:
- COS4 acts in protein transport to vacuole involved in ubiquitin-dependent protein catabolic process via the multivesicular body sorting pathway [sequence similarity: PMID 25942624]
- COS4 has no recorded molecular function [no data found: GO_REF:0000015]
Other statements:
- COS4 (located in cytoplasm) [high throughput direct assay: PMID 22842922]
- COS4 (located in endosome) [direct assay: PMID 25942624]
- COS4 (located in fungal-type vacuole membrane) [high throughput direct assay: PMID 22842922]
- COS4 (located in fungal-type vacuole) [high throughput direct assay: PMID 26928762]
- COS4 (located in nucleus) [high throughput direct assay: PMID 22842922]